Bioinformatic analysis of the differentially expressed proteins.The list of the MS-identified protein spots from 2D-DIGE was subjected to String (v
Proteomic Characterization of a Mouse Model of Familial Danish Dementia. Monica Vitale, et al. J Biomed Biotechnol. 2012;2012:728178. PMC3350990, Figure 2

Bioinformatic analysis of the differentially expressed proteins.The list of the MS-identified protein spots from 2D-DIGE was subjected to String (v. 8.3) analysis to reveal functional interactions between the deregulated proteins. Interacting proteins are connected by lines of different colors, according to the color code shown at the bottom of the figure. The reported values close to the lines indicate the confidence scores, as revealed by the functional interaction analysis. The original graphic output was modified to fit the proteins in the blue and green boxes, according to their classification under the gene ontology descriptors “Molecular function: nucleoside triphosphatase activity” and “KEGG pathway: MAPK signaling pathway,” as revealed by the DAVID (v. 6.7) annotation system.

Text mining of the figure suggests these Homo sapiens genes: GNB2, DLG4, HSPA8, DUSP3, DLAT, HK1, G3BP2, DPYSL2
